PIP
Organism: Homo sapiens
Identifier: P12273
Protein name: Prolactin-inducible protein

Regulation collected from pathway and interaction resources:
1. Signalling regulators without a cited paper, each acts on PIP: ATM [SPIKE]
2. AR (Androgen receptor) induces transcription of PIP [ExTRI, TRRUST, DoRothEA confidence D; PMID 21809344]
3. RUNX2 (Runt-related transcription factor 2) induces transcription of PIP [ExTRI, NTNU.Curated, TRRUST, DoRothEA confidence D; PMID 21809344]
4. Small molecules without a cited paper, each acts on PIP: 2733526 [CancerDrugsDB]

Intercellular roles and location: extracellular, intracellular, ligand, secreted